Target: NEU2
Organism: Homo sapiens
Identifier: Q9Y3R4
Protein name: Sialidase-2

Regulation collected from pathway and interaction resources:
- RUNX2 (Runt-related transcription factor 2) induces transcription of NEU2 [ExTRI, NTNU.Curated; PMID 23068092]
- SP3 (Transcription factor Sp3) induces transcription of NEU2 [ExTRI, NTNU.Curated; PMID 23068092]
- Binding partners, no direction known: NOTCH2NLA [HINT, IntAct; PMID 25910212, 25416956]

Intercellular roles and location: intracellular